Pathway figure: Working model for CARMA3-mediated NFKB activation in GPCR signal transduction pathway
Paper: CARMA3 deficiency abrogates G protein-coupled receptor-induced NF-κB activation. Brian C. Grabiner, et al. Genes Dev. 2007 Apr 15;21(8):984-996. PMC1847715, F8

Caption: The working model for CARMA3-mediated NF-κB activation in GPCR signal transduction pathway. GPCR-induced NF-κB activation involves a signaling cascade of PKC–CARMA3–BCL10–MALT1–TRAF6 leading to polyubiquitination of the IKK complex, whereas a CARMA3-independent and PKC-dependent signal induces IKKβ phosphorylation by an unknown kinase in the GPCR signaling pathway. In the absence of CARMA3, GPCR-induced polyubiquitination of the IKK complex is defective, thereby resulting in a defective IKK complex.
